Organism: Shewanellaceae
Source: RegPrecise 3
Regulator type: Transcription factor
Regulation mode: repressor
Genomes: Shewanella sp MR-4 (18 genes); Shewanella sp MR-7 (18 genes); Shewanella sp ANA-3 (18 genes); Shewanella putrefaciens CN-32 (16 genes); Shewanella sp W3-18-1 (16 genes)
Most common sites: AAGTAATACAATACTACTG, CAGTAGTATTGTATTACTT, TGGTATTACTATAATACCA, TGGTATTATAGTAATACCA, AAATCATATTGTATTACTA, TAGTAATATTGTAGTACTA

Regulated gene orthologs, most conserved first:
- omp(Ara) (Arabinose-regulated TonB-dependent outer membrane receptor): 5 of 5 genomes (Shewmr4_1998, Shewmr7_1977, Shewana3_2085, Sputcn32_2048, Sputw3181_1964)
- abnA (Arabinan endo-1,5-alpha-L-arabinosidase (EC 3.2.1.99)): 5 of 5 genomes (Shewmr4_1999, Shewmr7_1976, Shewana3_2086, Sputcn32_2047, Sputw3181_1965)
- araL (L-arabinolactonase (EC 3.1.1.15)): 5 of 5 genomes (Shewmr4_2001, Shewmr7_1974, Shewana3_2088, Sputcn32_2046, Sputw3181_1966)
- arb43 (Hypothetical glycoside hydrolase, family 43, similar to arabinosidase): 5 of 5 genomes (Shewmr4_1982, Shewmr7_1992, Shewana3_2069, Sputcn32_2063, Sputw3181_1949)
- araC (L-arabonate dehydratase (EC 4.2.1.25)): 5 of 5 genomes (Shewmr4_1983, Shewmr7_1991, Shewana3_2070, Sputcn32_2062, Sputw3181_1950)
- araY (predicted L-arabinose 1-dehydrogenase (EC 1.1.1.46)): 5 of 5 genomes (Shewmr4_1984, Shewmr7_1990, Shewana3_2071, Sputcn32_2061, Sputw3181_1951)
- araM (L-arabinose-specific 1-epimerase (mutarotase)): 5 of 5 genomes (Shewmr4_1985, Shewmr7_1989, Shewana3_2072, Sputcn32_2060, Sputw3181_1952)
- araU (Predicted L-arabinose ABC transport system, periplasmic arabinose-binding protein): 5 of 5 genomes (Shewmr4_1986, Shewmr7_1988, Shewana3_2073, Sputcn32_2059, Sputw3181_1953)
- araV (Predicted L-arabinose ABC transport system, ATP-binding protein): 5 of 5 genomes (Shewmr4_1987, Shewmr7_1987, Shewana3_2074, Sputcn32_2058, Sputw3181_1954)
- araW (Predicted L-arabinose ABC transport system, permease protein 1): 5 of 5 genomes (Shewmr4_1988, Shewmr7_1986, Shewana3_2075, Sputcn32_2057, Sputw3181_1955)
- araZ (Predicted L-arabinose ABC transport system, permease protein 2): 5 of 5 genomes (Shewmr4_1989, Shewmr7_1985, Shewana3_2076, Sputcn32_2056, Sputw3181_1956)
- abfA1 (Alpha-L-arabinofuranosidase II precursor (EC 3.2.1.55), periplasmic): 5 of 5 genomes (Shewmr4_1990, Shewmr7_1984, Shewana3_2077, Sputcn32_2055, Sputw3181_1957)
- araB (Ribulokinase (EC 2.7.1.16)): 5 of 5 genomes (Shewmr4_1977, Shewmr7_1997, Shewana3_2064, Sputcn32_2068, Sputw3181_1944)
- araD (L-ribulose-5-phosphate 4-epimerase (EC 5.1.3.4)): 5 of 5 genomes (Shewmr4_1978, Shewmr7_1996, Shewana3_2065, Sputcn32_2067, Sputw3181_1945)
- araA (L-arabinose isomerase (EC 5.3.1.4)): 5 of 5 genomes (Shewmr4_1979, Shewmr7_1995, Shewana3_2066, Sputcn32_2066, Sputw3181_1946)
- araX (Hypothetical phosphoglucomutase family hydrolase in arabinose utilization cluster): 5 of 5 genomes (Shewmr4_1980, Shewmr7_1994, Shewana3_2067, Sputcn32_2065, Sputw3181_1947)
- Shewana3_2087 (membrane protein, putative): 3 of 5 genomes (Shewmr4_2000, Shewmr7_1975, Shewana3_2087)
- abfA2 (Alpha-L-arabinofuranosidase II precursor (EC 3.2.1.55), cytoplasmic): 3 of 5 genomes (Shewmr4_1991, Shewmr7_1983, Shewana3_2078)

Regulog: AraR - Shewanellaceae
Biological process: Arabinose utilization
Effector: Arabinose
Regulator family: GntR/Others
